octopine
Danio rerio, Comparative Toxicogenomics Database, MeSH C005394

Effects on cell and tissue processes:
- [Cadmium affects metabolic process] which results in decreased abundance of octopine, in Intestines (PMID 39288879)
- [[Cadmium co-treated with [Polypropylenes results in increased abundance of Microplastics]] affects metabolic process] which results in decreased abundance of octopine, in Intestines (PMID 39288879)
- [[Cadmium co-treated with [Polyvinyl Chloride results in increased abundance of Microplastics]] affects metabolic process] which results in decreased abundance of octopine, in Intestines (PMID 39288879)
- [[Polypropylenes results in increased abundance of Microplastics] which affects metabolic process] which results in decreased abundance of octopine, in Intestines (PMID 39288879)
